β-alanine degradation I

Organisms with evidence: Rattus norvegicus
Source: MetaCyc

Identifier: BETA-ALA-DEGRADATION-I-PWY
Synonyms: β-alanine degradation I
Pathway class: β-Alanine Degradation
Expected taxonomic range: Mammalia
References: PMID 3085724, 2768248, 3090932, 8356911, 1527093, 10447691, 5762452

Summary:
β-Alanine is a naturally occurring β-amino acid found in animals, plants [PMID 5762452] and microorganisms. It differs from L-alanine (an α-amino acid) in the position of the amino group on the β carbon, rather than the α carbon. In the pathway shown here, β-alanine is converted to malonate semialdehyde by transamination of α-ketoglutarate (2-oxoglutarate) to L-glutamate in an α-ketoglutarate-dependent reaction. Malonate semialdehyde is then converted to acetyl-CoA and CO2 by oxidative decarboxylation.

β-Alanine is synthesized in the liver, primarily by the degradation of uracil. Unlike L-alanine, β-alanine is not incorporated into proteins. In mammals, much of the cellular pool of β-alanine is incorporated into the dipeptide carnosine (β-alanyl-L-histidine). There is considerable research interest in the possible role of β-alanine and carnosine as neurotransmitters. The inhibitory neurotransmitter γ-aminobutyrate (GABA) is also a substrate for liver transaminases, as indicated in the EC 2.6.1.19 reaction. β-Alanine can also be transaminated by a pyruvate-dependent enzyme in liver [PMID 10447691]. These data and other aspects of mammalian β-amino acid metabolism and biochemistry are reviewed in [PMID 3090932].

Malonate-semialdehyde dehydrogenase from rat liver has been purified and characterized as the methylmalonate-semialdehyde dehydrogenase involved in valine degradation. The authors found it to be identical to the malonate-semialdehyde dehydrogenase involved in β-alanine degradation [PMID 2768248]. They found that the production of acetyl-CoA in the presence of malonate semialdehyde, and propionyl-CoA in the presence of methylmalonate-semialdehyde, was stoichiometric with the amount of CoA added. No detectable malonyl-CoA or methylmalonyl-CoA was produced. The authors noted that this enzyme is unique among aldehyde dehydrogenases in its CoA dependency. They proposed that the formation of a CoA ester allows energy conservation during aldehyde oxidation [PMID 8356911, 1527093].

A microbial pathway for β-alanine degradation in Pseudomonas fluorescens is described in MetaCyc pathway β-alanine degradation II.

Reactions in order:
1. β-alanine + 2-oxoglutarate <=> 3-oxopropanoate + L-glutamate (EC 2.6.1.120; RXN-2901)
   enzyme: β-alanine aminotransferase, gene not recorded (protein β-alanine aminotransferase subunit); cofactors: pyridoxal 5'-phosphate; inhibited by 4-aminobutanoate (competitive)
   enzyme: 4-aminobutyrate aminotransferase, mitochondrial [Homo sapiens], encoded by ABAT (P80404); located in mitochondrial lumen
   enzyme: beta-alanine aminotransferase [Ureibacillus massiliensis], encoded by pydD (A0A0A3JZ59)
2. 3-oxopropanoate + coenzyme A + NAD+ => acetyl-CoA + CO2 + NADH (EC 1.2.1.18; RXN-2902)
   enzyme: malonate semialdehyde dehydrogenase [Candida albicans SC5314], encoded by ALD6 (A0A1D8PM94)
   enzyme: malonate semialdehyde dehydrogenase, gene not recorded (protein malonate-semialdehyde dehydrogenase); inhibited by NADH (competitive)
   enzyme: malonate-semialdehyde dehydrogenase, gene not recorded
   enzyme: malonate-semialdehyde dehydrogenase [Bacillus subtilis], encoded by mmsA (BSU39760)
   enzyme: malonate semialdehyde dehydrogenase, gene not recorded; cofactors: NADP+, NAD+

Genes (4): ABAT, pydD, ALD6, mmsA
